One subsystem of Casini2022 - genome scale metabolic model (iMTD22IC) of Methanothermobacter thermautotrophicus Delta H (BioModels MODEL2211290001), a genome-scale metabolic model of Methanothermobacter thermautotrophicus str. Delta H: 28 reactions and 23 genes.

reaction | equation | compartment | EC | gene rule | PMID
Phosphopentomutase | Alpha-D-Ribose 1-phosphate <-> Alpha-D-Ribose 5-phosphate | cytosol | 5.4.2.7 | ISG35_07585 or ISG35_07615 | -
NudF: ADPribose diphosphatase | ADP-D-ribose, Adenosine diphosphate ribose + water <-> AMP + 2 Intracellular proton, H+_c + Alpha-D-Ribose 5-phosphate | cytosol | 3.6.1.13 | ISG35_06270 | -
PurF: Glutamine phosphoribosyldiphosphate amidotransferase, Amidophosphoribosyltransferase | L-Glutamine + water + 5-Phospho-alpha-D-ribose 1-diphosphate <-> L-Glutamate + Diphosphate + 5-Phospho-beta-D-ribosylamine + Intracellular proton, H+_c | cytosol | 2.4.2.14 | ISG35_02990 | -
PurE: Phosphoribosylaminoimidazole carboxylase (mutase rxn) | 5-phosphoribosyl-5-carboxyaminoimidazole, N5-carboxyaminoimidazole ribonucleotide + Intracellular proton, H+_c -> 5-amino-1-(5-phospho-D-ribosyl)imidazole-4-carboxylate | cytosol | 5.4.99.18 | ISG35_06645 | -
PurC: Phosphoribosylaminoimidazolesuccinocarboxamide synthase | 5-amino-1-(5-phospho-D-ribosyl)imidazole-4-carboxylate + L-Aspartate + ATP -> SAICAR, (S)-2-[5-Amino-1-(5-phospho-D-ribosyl)imidazole-4-carboxamido]succinate + ADP + 2 Intracellular proton, H+_c + Phosphate | cytosol | 6.3.2.6 | ISG35_00765 | -
PurB: Adenylosuccinate lyase | SAICAR, (S)-2-[5-Amino-1-(5-phospho-D-ribosyl)imidazole-4-carboxamido]succinate <-> Aicar, 5-Amino-1-(5-Phospho-D-ribosyl)imidazole-4-carboxamide + Fumarate, Fumaric acid | cytosol | 4.3.2.2 | ISG35_07350 | -
PurP: 5-formaminoimidazole-4-carboxamide-1-beta-D-ribofuranosyl 5'-monophosphate synthetase | Aicar, 5-Amino-1-(5-Phospho-D-ribosyl)imidazole-4-carboxamide + ATP + formate -> ADP + 5-formamido-1-(5-phospho-D-ribosyl)-imidazole-4-carboxamide + Phosphate | cytosol | 6.3.4.23 | ISG35_05715 | -
PurO: IMP cyclohydrolase | 5-formamido-1-(5-phospho-D-ribosyl)-imidazole-4-carboxamide -> water + 5'-IMP, ribosylhypoxanthine monophosphate, inosinate, inosine monophosphate | cytosol | 3.5.4.10 | ISG35_04825 | -
SurE: 5'-nucleotidase (IMP) | water + 5'-IMP, ribosylhypoxanthine monophosphate, inosinate, inosine monophosphate <-> Inosine, hypoxanthine-ribose + Phosphate | cytosol | 3.1.3.5 | ISG35_06845 | -
Insosine kinase | ATP + Inosine, hypoxanthine-ribose -> ADP + Intracellular proton, H+_c + 5'-IMP, ribosylhypoxanthine monophosphate, inosinate, inosine monophosphate | cytosol | 2.7.1.73 | ISG35_07385 | -
XTP pyrophosphohydrolase | XTP, Xanthosine 5'-triphosphate + water <-> Diphosphate + 2 Intracellular proton, H+_c + XMP, Xanthosine 5'-phosphate | cytosol | 3.6.1.66 | ISG35_06795 | -
2'-Deoxyinosine-5'-triphosphate pyrophosphohydrolase | dITP, 2'-Deoxyinosine-5'-triphosphate, 2'-Deoxyinosine 5'-triphosphate + water <-> 2'-Deoxyinosine 5'-phosphate, dIMP + Diphosphate + 2 Intracellular proton, H+_c | cytosol | 3.6.1.66 | ISG35_06795 | -
Inosine 5'-triphosphate pyrophosphohydrolase | water + ITP, Inosine 5'-triphosphate, Inosine triphosphate, Inosine tripolyphosphate <-> Diphosphate + 2 Intracellular proton, H+_c + 5'-IMP, ribosylhypoxanthine monophosphate, inosinate, inosine monophosphate | cytosol | 3.6.1.66 | ISG35_06795 | -
Anaerobic ribonucleoside-triphosphate reductase (dadp) | formate + ATP + Intracellular proton, H+_c -> carbon dioxide + dATP, 2'-Deoxyadenosine 5'-triphosphate, Deoxyadenosine 5'-triphosphate, Deoxyadenosine triphosphate + water | cytosol | 1.1.98.6 | ISG35_07360 | -
Pde1A: 3',5'-cyclic-nucleotide phosphodiesterase | 3',5'-Cyclic AMP, Cyclic adenylic acid, Cyclic AMP + water <-> AMP + Intracellular proton, H+_c | cytosol | 3.1.4.17 | ISG35_05970 | -
PurD: Phosphoribosylamine---glycine ligase | ATP + Glycine + 5-Phospho-beta-D-ribosylamine -> ADP + N1-(5-Phospho-D-ribosyl)glycinamide, Glycineamideribotide + Intracellular proton, H+_c + Phosphate | cytosol | 6.3.4.13 | ISG35_06895 | -
Phosphoribosylglycinamide formyltransferase, GAR transformylase-T | ATP + formate + N1-(5-Phospho-D-ribosyl)glycinamide, Glycineamideribotide -> ADP + N2-Formyl-N1-(5-phospho-D-ribosyl)glycinamide + Intracellular proton, H+_c + Phosphate | cytosol | 6.3.1.21 | - | -
PurSLQ: Phosphoribosylformylglycinamidine synthase, (sum) | ATP + N2-Formyl-N1-(5-phospho-D-ribosyl)glycinamide + L-Glutamine + water -> ADP + 2-(Formamido)-N1-(5-phospho-D-ribosyl)acetamidine + L-Glutamate + Intracellular proton, H+_c + Phosphate | cytosol | 6.3.5.3 | ISG35_00755 and ISG35_00760 and ISG35_06555 | -
PurM: Phosphoribosylaminoimidazole synthase | ATP + 2-(Formamido)-N1-(5-phospho-D-ribosyl)acetamidine -> ADP + 5-amino-1-(5-phospho-D-ribosyl)imidazole + Intracellular proton, H+_c + Phosphate | cytosol | 6.3.3.1 | ISG35_05730 | -
PurE: Phosphoribosylaminoimidazole carboxylase (synthase rxn) | 5-amino-1-(5-phospho-D-ribosyl)imidazole + ATP + Bicarbonate -> 5-phosphoribosyl-5-carboxyaminoimidazole, N5-carboxyaminoimidazole ribonucleotide + ADP + 2 Intracellular proton, H+_c + Phosphate | cytosol | 6.3.4.18 | ISG35_06645 | -
Ribonucleoside-diphosphate reductase (GDP) | Guanosine 5'-diphosphate + Reduced thioredoxin <-> dGDP, 2'-Deoxyguanosine 5'-diphosphate + water + Oxidized thioredoxin | cytosol | 1.17.4.1 | ISG35_03020 | -
Ndk: ATP:dGDP phosphotransferase | ATP + dGDP, 2'-Deoxyguanosine 5'-diphosphate -> ADP + dGTP, 2'-Deoxyguanosine 5'-triphosphate, Deoxyguanosine 5'-triphosphate, Deoxyguanosine triphosphate | cytosol | 2.7.4.6 | ISG35_01180 | -
Ribonucleoside-diphosphate reductase (ADP) | ADP + Reduced thioredoxin <-> dADP, 2'-Deoxyadenosine 5'-diphosphate + water + Oxidized thioredoxin | cytosol | 1.17.4.1 | ISG35_03020 | -
Ndk: ATP:dADP phosphotransferase | ATP + dADP, 2'-Deoxyadenosine 5'-diphosphate -> ADP + dATP, 2'-Deoxyadenosine 5'-triphosphate, Deoxyadenosine 5'-triphosphate, Deoxyadenosine triphosphate | cytosol | 2.7.4.6 | ISG35_01180 | -
Adenylate cyclase | ATP -> 3',5'-Cyclic AMP, Cyclic adenylic acid, Cyclic AMP + Diphosphate + Intracellular proton, H+_c | cytosol | 4.6.1.1 | ISG35_07810 | -
Ndk: Nucleoside diphosphate kinase ATPIDP | ATP + IDP, inosine diphosphate -> ADP + ITP, Inosine 5'-triphosphate, Inosine triphosphate, Inosine tripolyphosphate | cytosol | 2.7.4.6 | ISG35_01180 | -
Ndk: Nucleoside diphosphate kinase ATP_dIDP | ATP + DIDP, deoxyinosine diphosphate -> ADP + dITP, 2'-Deoxyinosine-5'-triphosphate, 2'-Deoxyinosine 5'-triphosphate | cytosol | 2.7.4.6 | ISG35_01180 | -
5'-nucleotidase (dAMP) | dAMP, 2'-Deoxyadenosine 5'-phosphate, Deoxyadenylic acid, + water <-> Deoxyadenosine, 2'-Deoxyadenosine + Phosphate | cytosol | 3.1.3.5 | ISG35_07115 or ISG35_06845 | -

Subsystem: Purine Biosynthesis